MNXR202700: reaction in the MetaNetX namespace

Reaction: sn-glycero-3-phospho-(1'-sn-glycerol) + 1-acyl-sn-glycero-3-phospho-(3'-acyl-sn-1'-glycerol) = 2 1-acyl-sn-glycero-3-phospho-(1'-sn-glycerol)
Not balanced or not checked.
Compounds:
- sn-glycero-3-phospho-(1'-sn-glycerol) (MNXM114381; chebi:64717), C6H14O8P, charge -1, SMILES O=P([O-])(OC[C@H](O)CO)OC[C@@H](O)CO
- 1-acyl-sn-glycero-3-phospho-(3'-acyl-sn-1'-glycerol) (MNXM1561487; chebi:232628), C8H12O10P*2, charge -1, SMILES [*]C(=O)OC[C@@H](O)COP(=O)([O-])OC[C@@H](O)COC([*])=O
- 1-acyl-sn-glycero-3-phospho-(1'-sn-glycerol) (MNXM97181; chebi:64840), C7H13O9P*, charge -1, SMILES [*]C(=O)OC[C@@H](O)COP(=O)([O-])OC[C@@H](O)CO

The same reaction in each source database:
- Rhea 77619: 2 1-acyl-sn-glycero-3-phospho-(1'-sn-glycerol) = 1-acyl-sn-glycero-3-phospho-(3'-acyl-sn-1'-glycerol) + sn-glycero-3-phospho-(1'-sn-glycerol)
